Pathway figure: Whole-transcriptomic Profile of SK-MEL-3 Melanoma Cells Treated with the Histone Deacetylase Inhibitor: Trichostatin A
Paper: Whole-transcriptomic Profile of SK-MEL-3 Melanoma Cells Treated with the Histone Deacetylase Inhibitor: Trichostatin A. ELIZABETH A MAZZIO, et al. Cancer Genomics Proteomics. 2018 Sep-Oct;15(5):349-364. PMC6199573, F1
Automatic matches of the figure's words to Homo sapiens gene names (unchecked): DUSP1, MAPT, PRKCD, PTPRR, PRKCH, KRAS, BRAF, EGFR, NES, FOS, SMC1A, BUB3, EP300, TGFB1, ATR, BUB1B, ATM, SKP2, PTTG1, YWHAE, YWHAG, YWHAH, PCNA, CCNE2, CCNB1, CCND2, CCNB2, CDK4, APC, MCM2, MCM3, MCM10, E2F1, E2F2, E2F5, HDAC2, E2F6, E2F3, E2F4, MAP4, CAT, PRKACA, SMAD3, PTTG2, YWHAB, CCNB3, CDC45
